Pathway figure: ATPST2-TPST2 axis function in porcine early development
Paper: TPST2-mediated tyrosine sulfation orchestrates porcine preimplantation development. Jiaze Gao, et al. BMC Biol. 2026;24(NA). PMC12910770, F5
Candidate Homo sapiens genes, from OCR of the figure and alias matching: MED8, TPST2, TTYH3, BRAF, RAP1B

Caption: Model of aTPST2-TPST2 axis function in porcine early development. In porcine early embryos, aTPST2 interacts with MED8 and activates TPST2 in cis. TPST2 catalyzes the sulfation of tyrosine 39 (Y39) on TTYH3, thereby enhancing its protein stability, which promotes phosphorylation of RAP1B and then leads to activation of the ERK signaling pathway. This molecular cascade ultimately regulates proper preimplantation embryonic development
